Flexible model-based clustering of mixed binary and continuous data: application to genetic regulation and cancer
Flexible model-based clustering of mixed binary and continuous data: application to genetic regulation and cancer. Fatin N. Zainul Abidin, et al. Nucleic Acids Res. 2017 Apr 20;45(7):e53-e53. PMC5399749, F3

Top. The transcriptional regulatory network obtained from clusters with clear regulation and expression using the AIC objective function. The hexagonal nodes represent transcription factors and circular nodes regulated clusters (labeled 1–76, only clear clusters shown): colors represent cell cycle phases (peak expression phase for clusters, and the main phase of the regulated clusters for each transcription factor). Bottom. The regulatory network of transcription factors and other regulators extracted from the above network. Transcription factors shown are those associated by our algorithm to the regulation of clear clusters; other cell cycle regulators were identified in our gene set and overlapped with cell-cycle pathway map in KEGG ().

Text mining of the figure suggests these Homo sapiens genes: TF, FOXG1, MUC5B
